uridine-5'-phosphate dioxygenase
Rhea reaction RHEA:46500

Enzyme classification: EC 1.14.11.49, uridine-5'-phosphate dioxygenase
Equation: UMP + 2-oxoglutarate + O2 = uridine-5'-aldehyde + succinate + CO2 + phosphate
Left side:
- UMP [uridine 5'-monophosphate(2−)]: CHEBI:57865; formula C9H11N2O9P, charge -2; SMILES O=c1ccn([C@@H]2O[C@H](COP(=O)([O-])[O-])[C@@H](O)[C@H]2O)c(=O)[nH]1
- 2-oxoglutarate [2-oxoglutarate(2−)]: CHEBI:16810; formula C5H4O5, charge -2; SMILES O=C([O-])CCC(=O)C(=O)[O-]
- O2 [dioxygen]: CHEBI:15379; formula O2, charge 0; SMILES O=O
Right side:
- uridine-5'-aldehyde: CHEBI:86258; formula C9H10N2O6, charge 0; SMILES O=C[C@H]1O[C@@H](n2ccc(=O)[nH]c2=O)[C@H](O)[C@@H]1O
- succinate [succinate(2−)]: CHEBI:30031; formula C4H4O4, charge -2; SMILES O=C([O-])CCC(=O)[O-]
- CO2 [carbon dioxide]: CHEBI:16526; formula CO2, charge 0; SMILES O=C=O
- phosphate [hydrogenphosphate]: CHEBI:43474; formula HO4P, charge -2; SMILES O=P([O-])([O-])O
Reaction SMILES (left to right): O=C1C=CN([C@@H]2O[C@H](COP(=O)([O-])[O-])[C@@H](O)[C@H]2O)C(=O)N1.O=C([O-])CCC(=O)C(=O)[O-].O=O>>O=C[C@H]1O[C@@H](N2C=CC(=O)NC2=O)[C@H](O)[C@@H]1O.O=C([O-])CCC(=O)[O-].O=C=O.O=P([O-])([O-])O
Status: approved, chemically balanced.
Cross-references: MetaCyc RXN-14397; KEGG R11053

Enzymes curated in Swiss-Prot (2 proteins, 2 organisms):
- Amycolatopsis sp: cpr19, Uridine-5'-phosphate dioxygenase (A0A0E3USC3; physiological direction left-to-right; experimental; PMID:25855790)
- Streptomyces sp: lipL, Uridine-5'-phosphate dioxygenase (D4QF25; physiological direction left-to-right; experimental; PMID:21216959, PMID:23034228)

Literature: PMID:23034228, PMID:25855790, PMID:28074470, PMID:21216959
